Curated chemical-gene interactions, Comparative Toxicogenomics Database
Organism: Taeniopygia guttata

Effects on cell and tissue processes:
- the compound affects brain development, in Telencephalon (PMID 18380522)

Compound: aroclor 1248 (MeSH C028617)
